MNXR175676: thiC (gene name)

Reaction: 5'-deoxyadenosine (MNXM1103313) + 4-amino-2-methyl-5-(phosphooxymethyl)pyrimidine (MNXM1104391) + 2 H(+) (MNXM1) + formate (MNXM39) + carbon monoxide(1+) (MNXM726638) + L-methionine (MNXM738804) = 5-amino-1-(5-phospho-beta-D-ribosyl)imidazole (MNXM1105983) + S-adenosyl-L-methionine (MNXM1363767)
Mass and charge balanced.
EC numbers: 4.1.99.17 (phosphomethylpyrimidine synthase)

The same reaction in each source database:
- ModelSEED rxn20643 (thiC (gene name); 5-amino-1-(5-phospho-D-ribosyl)imidazole formate-lyase (decarboxylating, 4-amino-2-methyl-5-phosphomethylpyrimidine-forming); PYRIMSYN1-RXN.c; phosphomethylpyrimidine synthase): S-Adenosyl-L-methionine + AIR = Formate + L-Methionine + H+ + CO + 4-Amino-5-phosphomethyl-2-methylpyrimidine + 5'-Deoxyadenosine
- ModelSEED rxn20644 (thiC (gene name); 5-amino-1-(5-phospho-D-ribosyl)imidazole formate-lyase (decarboxylating, 4-amino-2-methyl-5-phosphomethylpyrimidine-forming); PYRIMSYN1-RXN.d; phosphomethylpyrimidine synthase): S-Adenosyl-L-methionine + AIR = Formate + L-Methionine + H+ + CO + 4-Amino-5-phosphomethyl-2-methylpyrimidine + 5'-Deoxyadenosine
